Possible Homo sapiens genes, matched automatically to the figure's text: LRP6, LRP5, CTNNB1, TSC2

Caption: Three pools of GSK3 are hypothesized to exist. One pool is associated with AXIN and probably regulated by LRP5/6. Another pool is regulated by phosphorylation at Ser9 or Ser-27 by the PI3K-AKT pathway. Additionally, there might be an AXIN-independent pool of GSK3, which is also regulated by Wnt. However, the mechanisms by which this pool would be regulated are not clear.
Paper: GSK3: a multifaceted kinase in Wnt signaling. Dianqing Wu, et al. Trends Biochem Sci. ;35(3):161-168. PMC2834833, F3
Pathway figure: GSK3: a multifaceted kinase in Wnt signaling
